Organism: Arabidopsis thaliana
Source: PlantGSEA

Genes (33):
AT1G22030, LEA14, AT5G45280, AT4G15630, AT4G36500, AT2G34140, UGT87A2, AT3G10930, HMT-1, ERF6, EXPA4, ARF10, BRS1, EXL2, AT3G56880, XTR6, AT1G52200, AT1G30720, WRKY23, ABCG1, AT4G15620, RHL41, AT2G28400, AT3G10720, FP6,
PHI-1, AT5G12940, STZ, AT5G65300, EXO, AT5G39580, TRM28, AT4G38410

Induced by auxin and induced in regenerating tissue within 24hrs (Table S2 PubmedID:19182776)

Gene set: SENA_AUXIN_24HRS_UP
Plants rely on the maintenance of stem cell niches at their apices for the continuous growth of roots and shoots. However, although the developmental plasticity of plant cells has been demonstrated, it is not known whether the stem cell niche is required for organogenesis. Here we explore the capacity of a broad range of differentiating cells to regenerate an organ without the activity of a stem cell niche. Using a root-tip regeneration system in Arabidopsis thaliana to track the molecular and functional recovery of cell fates, we show that re-specification of lost cell identities begins within hours of excision and that the function of specialized cells is restored within one day. Critically, regeneration proceeds in plants with mutations that fail to maintain the stem cell niche. These results show that stem-cell-like properties that mediate complete organ regeneration are dispersed in plant meristems and are not restricted to niches, which nonetheless seem to be necessary for indeterminate growth. This regenerative reprogramming of an entire organ without transition to a stereotypical stem cell environment has intriguing parallels to recent reports of induced transdifferentiation of specific cell types in the adult organs of animals
Authors: Liming Lai and Xijin Ge
Collection: Literature
